Pathway figure: Neural cholesterol clearance pathway and bile acid transport into the CNS
Paper: Bile Acid Signaling in Neurodegenerative and Neurological Disorders. Stephanie M. Grant, et al. Int J Mol Sci. 2020 Sep;21(17):5982. PMC7503576, F3

Caption: Neural cholesterol clearance pathway and bile acid transport into the CNS. Cholesterol is catalyzed in the brain via sterol 24-hydroxylase (CYP46A1), an enzyme expressed only in neurons. It is converted to 24(S)-hydroxycholesterol and is able to be removed from the CNS through the blood brain barrier (BBB) via the transporter ATP-binding cassette transporter 1 (ABCA1), indicated via green arrow. Other transporters mediate systemic circulating bile acids into the CNS. Organic anion transporter polypeptide 1 (OATP1) expressed in the choroid plexus and organic anion transporter polypeptide 2 (OATP2) expressed at the BBB both mediate the transport of bile acids, both processes indicated by purple arrows.
